Tomatine (cpd07713) in ModelSEED biochemistry

formula C50H84NO21, charge 1, mass 1033.0; SMILES C[C@H]1CC[C@]2([NH2+]C1)O[C@H]1C[C@H]3[C@@H]4CC[C@H]5C[C@@H](O[C@@H]6O[C@H](CO)[C@H](O[C@@H]7O[C@H](CO)[C@@H](O)[C@H](O[C@@H]8OC[C@@H](O)[C@H](O)[C@H]8O)[C@H]7O[C@@H]7O[C@H](CO)[C@@H](O)[C@H](O)[C@H]7O)[C@H](O)[C@H]6O)CC[C@]5(C)[C@H]4CC[C@]3(C)[C@H]1[C@@H]2C; InChIKey REJLGAUYTKNVJM-SGXCCWNXSA-O

Synonyms: alpha-tomatine; lycopersicin

KEGG C10827; MetaCyc CPD-17696

Formed in:
- UDP-xylose + beta1-tomatine <=> UDP + H+ + Tomatine (rxn59612)
Consumed in:
- H2O + Tomatine <=> beta-D-Glucose + beta2-tomatine (rxn57646)
- H2O + Tomatine <=> Tomatidine + lycotetraose (rxn59424)
- H2O + Tomatine <=> alpha-D-Xylose + beta1-tomatine (rxn60218)